Candidate Homo sapiens genes, from OCR of the figure and alias matching: NPTX2, EDN2, CSF2, GDF15, TFPI, LOXL4, CST7, HTRA1, ITIH4, THBS1, LCN2, VEGFA, IL3, MMP13, SHBG, PGC, TNFSF10, BAMBI, LRP8, GRIN3A, ST14, SLC40A1, CD82, TM4SF1, SLC16A3, VTCN1, ALCAM, GJB2, LYAR, DLG2, ACHE, PTGER4, DMBT1, MERTK, PTGS1, SLPI, AACS, PRKCD, NES, SPSB1, GBP2, TGM2, SPHK1, PMAIP1, CLGN, EPHX1, SPDEF, EZH2, GMNN, MYC, E2F2, NKX3-1, BARD1, SKP2, CDCA7, POLE2, ATF3, SNAI2, VRK1, HIPK2, PSMC3IP, CTDSPL, TOB1, CEBPA, MAFB, RGS2, CDC6, SMAD6, SMAD3, NR2F1, STS, RUNX3, RUNX1, MT1X, SIDT2, RUNX2

Caption: Runx2-regulated cancer-related gene network. The 119 cancer-related genes showing a significant ≥2-fold response to Runx2 on day 1 were subjected to the pathway analysis tool from Ingenuity Systems (IPA™). Direct relationships with Runx2 are shown as thick lines and interactions with its paralogs Runx1 and Runx3 are shown as dashed lines. Red and blue fonts mark up- and down-regulated genes, respectively.
Paper: Runx2 transcriptome of prostate cancer cells: insights into invasiveness and bone metastasis. Sanjeev K Baniwal, et al. Mol Cancer. 2010;9:258-258. PMC2955618, F6
Pathway figure: Runx2-regulated cancer-related gene network
